4-hydroxy-2-nonenal
Caenorhabditis elegans, Comparative Toxicogenomics Database, MeSH C027576

Interactions in context:
- GST-10 protein affects the metabolism of 4-hydroxy-2-nonenal (PMID 16300482)
- GST-10 protein results in decreased susceptibility to 4-hydroxy-2-nonenal (PMID 16300482)
- R119.3 protein results in increased metabolism of 4-hydroxy-2-nonenal (PMID 21300042)
